Candidate Homo sapiens genes, from OCR of the figure and alias matching: TLR4, MYD88, MAPK3, CCL2

Caption: Signaling pathway scheme of Ba-ME’s anti-inflammatory action.
Paper: TAK1/AP-1-Targeted Anti-Inflammatory Effects of Barringtonia augusta Methanol Extract. Anh Thu Ha, et al. Molecules. 2021 May;26(10):3053. PMC8160894, F6
Pathway figure: TAK1/AP-1-Targeted Anti-Inflammatory Effects of Barringtonia augusta Methanol Extract
